chlorophyllide a reductase
Rhea reaction RHEA:48944

Enzyme classification: EC 1.3.7.15, chlorophyllide a reductase
Equation: bacteriochlorophyllide a + 2 oxidized [2Fe-2S]-[ferredoxin] + ADP + phosphate = 3-acetyl-3-devinylchlorophyllide a + 2 reduced [2Fe-2S]-[ferredoxin] + ATP + H2O + H(+)
Participants:
- bacteriochlorophyllide a [bacteriochlorophyllide a(2−)]: CHEBI:90795; formula C35H34MgN4O6, charge -2; SMILES CC[C@H]1C2=Cc3c(C)c4c5n3[Mg-2]36n7c(c(C)c(C(C)=O)c7=CC(=[N+]23)[C@@H]1C)=CC1=[N+]6C(=C5[C-](C(=O)OC)C4=O)[C@@H](CCC(=O)[O-])[C@@H]1C
- ADP [ADP(3−)]: CHEBI:456216; formula C10H12N5O10P2, charge -3; SMILES Nc1ncnc2c1ncn2[C@@H]1O[C@H](COP(=O)([O-])OP(=O)([O-])[O-])[C@@H](O)[C@H]1O
- phosphate [hydrogenphosphate]: CHEBI:43474; formula HO4P, charge -2; SMILES O=P([O-])([O-])O
- 2 x oxidized [2Fe-2S]-[ferredoxin]: GENERIC:10000; reactive part [2Fe-2S](2+) (CHEBI:33737)
- 3-acetyl-3-devinylchlorophyllide a [3-acetylchlorophyllide a(2−)]: CHEBI:90794; formula C35H32MgN4O6, charge -2; SMILES CCC1=C(C)C2=[N+]3C1=Cc1c(C)c4c5n1[Mg-2]31n3c(c(C)c(C(C)=O)c3=C2)=CC2=[N+]1C(=C5[C-](C(=O)OC)C4=O)[C@@H](CCC(=O)[O-])[C@@H]2C
- ATP [ATP(4−)]: CHEBI:30616; formula C10H12N5O13P3, charge -4; SMILES Nc1ncnc2c1ncn2[C@@H]1O[C@H](COP(=O)([O-])OP(=O)([O-])OP(=O)([O-])[O-])[C@@H](O)[C@H]1O
- H2O [water]: CHEBI:15377; formula H2O, charge 0; SMILES O
- H(+) [hydron]: CHEBI:15378; formula H, charge 1; SMILES [H+]
- 2 x reduced [2Fe-2S]-[ferredoxin]: GENERIC:10001; reactive part [2Fe-2S](1+) (CHEBI:33738)
Reaction SMILES (left to right): CC[C@H]1/C2=C/C3=C(\C)C4=C5C(=C6[C@@H](CCC(=O)[O-])[C@H](C)C7=[N+]6[Mg-2]6(N53)N3/C(=C\7)C(C)=C(C(C)=O)/C3=C/C(=[N+]26)[C@@H]1C)[C-](C(=O)OC)C4=O.S1[Fe+]S[Fe+]1.S1[Fe+]S[Fe+]1.NC1=NC=NC2=C1N=CN2[C@@H]1O[C@H](COP(=O)([O-])OP(=O)([O-])[O-])[C@@H](O)[C@H]1O.O=P([O-])([O-])O>>CCC1=C(C)C2=[N+]3/C1=C\C1=C(/C)C4=C5C(=C6[C@@H](CCC(=O)[O-])[C@H](C)C7=[N+]6[Mg-2]3(N51)N1/C(=C\7)C(C)=C(C(C)=O)/C1=C/2)[C-](C(=O)OC)C4=O.S1[Fe]S[Fe+]1.S1[Fe]S[Fe+]1.NC1=NC=NC2=C1N=CN2[C@@H]1O[C@H](COP(=O)([O-])OP(=O)([O-])OP(=O)([O-])[O-])[C@@H](O)[C@H]1O.[H]O[H].[H+]
Status: approved, chemically balanced.
Cross-references: MetaCyc RXN-17425

Enzymes curated in Swiss-Prot (10 proteins, 6 organisms):
- Rhodobacter capsulatus (strain ATCC BAA-309 / NBRC 16581 / SB1003): bchX, Chlorophyllide reductase 35.5 kDa chain (P26177; experimental; PMID:16571720); bchY, Chlorophyllide reductase 52.5 kDa chain (P26178; experimental; PMID:16571720); bchZ, Chlorophyllide reductase subunit Z (P26179; experimental; PMID:16571720)
- Cereibacter sphaeroides (Rhodobacter sphaeroides): bchZ, Chlorophyllide reductase subunit Z (P0C0X6; by similarity)
- Cereibacter sphaeroides (strain ATCC 17023 / DSM 158 / JCM 6121 / CCUG 31486 / LMG 2827 / NBRC 12203 / NCIMB 8253 / ATH 2.4.1.) (Rhodobacter sphaeroides): bchX, Chlorophyllide reductase 35.5 kDa chain (Q02431; by similarity); bchY, Chlorophyllide reductase 52.5 kDa chain (Q02432; by similarity); bchZ, Chlorophyllide reductase subunit Z (Q3J1A0; by similarity)
- Erythrobacter longus: bchZ, Chlorophyllide reductase subunit Z (Q9KWI8; by similarity)
- Roseobacter denitrificans (strain ATCC 33942 / OCh 114) (Erythrobacter sp. (strain OCh 114)) (Roseobacter denitrificans): bchZ, Chlorophyllide reductase subunit Z (P26277; by similarity)
- Rubrivivax gelatinosus (strain NBRC 100245 / IL144): bchZ, Chlorophyllide reductase subunit Z (Q9JPB9; by similarity)

Literature: PMID:16571720, PMID:24637023, PMID:26088139, PMID:23386973
